Organism: Yarrowia lipolytica (strain CLIB 122 / E 150) (Yeast) (Candida lipolytica)

Member: Elongation factor G, mitochondrial, gene MEF1 (YALI0D07326g), UniProt Q6C9Y6
  Location: Mitochondrion
  Function: Mitochondrial GTPase that catalyzes the GTP-dependent ribosomal translocation step during translation elongation. During this step, the ribosome changes from the pre-translocational (PRE) to the post-translocational (POST) state as the newly formed A-site-bound peptidyl-tRNA and P-site-bound deacylated tRNA move to the P and E sites, respectively. Catalyzes the coordinated movement of the two tRNA molecules, the mRNA and conformational changes in the ribosome.
  Evidence for the pathway: by sequence model

Pathway: polypeptide chain elongation (protein biosynthesis) in Yarrowia lipolytica (strain CLIB 122 / E 150) (Yeast) (Candida lipolytica).
